Reaction: H(+) + L-ascorbate = L-xylo-hex-2-ulono-1,4-lactone
Mass and charge balanced.
Compounds:
- H(+) (MNXM1; mnx:PROTON), H, charge 1, SMILES [H+]
- L-ascorbate (MNXM727871; chebi:38290), C6H7O6, charge -1, SMILES O=C1O[C@H]([C@@H](O)CO)C([O-])=C1O
- L-xylo-hex-2-ulono-1,4-lactone (MNXM731654; chebi:73681), C6H8O6, charge 0, SMILES O=C1O[C@H]([C@@H](O)CO)[C@H](O)C1=O

The same reaction in each source database:
- KEGG: Ascorbate <=> L-xylo-Hexulonolactone
- ModelSEED: L-Ascorbate + H+ = L-xylo-Hexulonolactone
- VMH: h + L-ascorbate => L-xylo-Hexulonolactone

Names: R00647; L-gulonolactone oxidase
EC numbers: 1.1.3.8 (L-gulonolactone oxidase)
Source identifiers: KEGG R00647, ModelSEED rxn00449, VMH GULLACO
MetaNetX MNXR138981
